# Enterobacteria phage portal protein
KEGG ortholog K26963
Symbol: B

Pathways
  Virion - Bacteriophage lambda (map03258)

Functional classification
  KEGG Orthology (KO) > Brite Hierarchies > Viral protein families > Viral proteins
  Viral proteins > dsDNA viruses (phages) > Escherichia phage

Cross-references
  TC: 1.W.5.1

References
  Kochan J et al. Bacteriophage lambda preconnectors. Purification and structure. J Mol Biol 174:433-47 (1984) PMID:6232391
